Reaction: (5Z,8Z,11Z,14Z)-eicosatetraenoate (MNXM1107770) + H(+) (MNXM1) + O2 (MNXM735438) + NADPH (MNXM738702) = 16(R)-hydroxy-(5Z,8Z,11Z,14Z)-eicosatetraenoate (MNXM164062) + NADP(+) (MNXM5) + H2O (WATER)
Mass and charge balanced.

The same reaction in each source database:
- KEGG: Arachidonate + Oxygen + NADPH + H+ <=> 16(R)-HETE + NADP+ + H2O
- ModelSEED: NADPH + O2 + H+ + Arachidonate = H2O + NADP + 16(R)-HETE
- VMH: O2 + h + Nicotinamide adenine dinucleotide phosphate - reduced + arachidonate => Water + Nicotinamide adenine dinucleotide phosphate + 16R-Hydroxy-5Z,8Z,11Z,14Z-Eicosatetraenoic Acid

Names: R07054; unspecific monooxygenase
EC numbers: 1.14.14.1 (unspecific monooxygenase)
Source identifiers: KEGG R07054, ModelSEED rxn04860, VMH HMR_0937
MetaNetX MNXR110764
